Pathway figure: Total Flavonoid Contents and the Expression of Flavonoid Biosynthetic Genes in Breadfruit (Artocarpus altilis) Scions Growing on Lakoocha (Artocarpus lakoocha) Rootstocks
Paper: Total Flavonoid Contents and the Expression of Flavonoid Biosynthetic Genes in Breadfruit (Artocarpus altilis) Scions Growing on Lakoocha (Artocarpus lakoocha) Rootstocks. Yuchan Zhou, et al. Plants (Basel). 2023 Sep;12(18):3285. PMC10534935, F1

Caption: Schematic showing the flavonoid pathway. CHS, chalcone synthase; CHI, chalcone isomerase; F3H, flavanone 3-hydroxylase; FLS, flavonol synthase; DFR, dihydroflavonol 4-reductase; LAR, leucoanthocyanidin reductase; ANS, anthocyanidin synthase; ANR, anthocyanidin reductase.
